Relations of Homo sapiens CBS in HumanCyc, through Pathway Commons
Pathway Commons derived these pairs by rule from the database's reactions. Any PMIDs belong to those reactions, and may not test the pair.

CBS catalyses a step that follows the step catalysed by CNDP2 [PMID 19346245, 19531479]; PCYOX1 [PMID 19531479]; PSPH [PMID 681363, 6456763, 9188776, 10052942, 11524006, 12213811 and 1 more]; PTDSS2 [PMID 681363, 19014349, 19531479]; SHMT1 [PMID 681363, 8505317, 19531479]; SHMT2 [PMID 681363, 8999870, 19531479]; SLC1A4 [PMID 681363, 19531479]; SLC38A5 [PMID 681363, 19531479]; SLC6A18 [PMID 681363, 19478081, 19531479]; VPS29 [PMID 681363, 16737443, 19531479].
CBS catalyses a step that precedes the step catalysed by AGXT [PMID 6783036, 19531479]; PTDSS1 [PMID 19014349, 19531479]; PTDSS2 [PMID 19014349, 19531479]; SARS1 [PMID 19531479]; SARS2 [PMID 19531479]; SDS [PMID 18342636, 19531479]; SDSL [PMID 18342636, 19531479]; SHMT1 [PMID 8505317, 19531479]; SHMT2 [PMID 8999870, 19531479]; SPTLC1 [PMID 9363775, 19531479]; SPTLC2 [PMID 9363775, 19531479]; SPTLC3 [PMID 9363775, 19531479]; SPTSSA [PMID 9363775, 19531479]; SQOR [PMID 19531479, 22852582]; SRR [PMID 11054547, 19531479].